# stim-1, Protein STIM-1 (Caenorhabditis elegans)

Lipid-related gene in the LIPID MAPS Proteome Database (LMP008158). Gene ID 175201. UniProt G5EF60.

Synonyms: CELE_Y55B1BM.1
GO function: calcium channel activity (IEA); calcium channel regulator activity (IDA); calcium ion binding (ISS)
GO process: ovulation (IMP); positive regulation of engulfment of apoptotic cell (IMP); positive regulation of smooth muscle contraction (IMP); positive regulation of store-operated calcium channel activity (IMP); reproduction (IMP); store-operated calcium entry (IGI)
GO component: cytoplasm (IDA); dendrite (IDA); integral component of membrane (IEA); intracellular organelle (IDA); neuronal cell body (IDA); plasma membrane (IDA)
Domains: Sterile alpha motif, type 2; Sterile alpha motif/pointed domain